MNXR184251: reaction in the MetaNetX namespace

Reaction: D-galactose + agarobiose + 3,6-anhydro-alpha-L-galactopyranose = a neoagaro-oligosaccharide + H2O
Not balanced or not checked.

The same reaction in each source database:
- ModelSEED rxn41793: H2O + Neoagaro-oligosaccharides = Galactose + 3,6-anhydro-alpha-L-galactopyranose + agarobiose
